Equation: L-phenylalanine + acetyl-CoA = N-acetyl-L-phenylalanine + CoA + H(+)
Participants:
- L-phenylalanine [L-phenylalanine zwitterion]: CHEBI:58095; formula C9H11NO2, charge 0; SMILES [NH3+][C@@H](Cc1ccccc1)C(=O)[O-]
- acetyl-CoA [acetyl-CoA(4−)]: CHEBI:57288; formula C23H34N7O17P3S, charge -4; SMILES CC(=O)SCCNC(=O)CCNC(=O)[C@H](O)C(C)(C)COP(=O)([O-])OP(=O)([O-])OC[C@H]1O[C@@H](n2cnc3c(N)ncnc32)[C@H](O)[C@@H]1OP(=O)([O-])[O-]
- N-acetyl-L-phenylalanine [N-acetyl-L-phenylalaninate]: CHEBI:57702; formula C11H12NO3, charge -1; SMILES CC(=O)N[C@@H](Cc1ccccc1)C(=O)[O-]
- CoA [coenzyme A(4−)]: CHEBI:57287; formula C21H32N7O16P3S, charge -4; SMILES CC(C)(COP(=O)([O-])OP(=O)([O-])OC[C@H]1O[C@@H](n2cnc3c(N)ncnc32)[C@H](O)[C@@H]1OP(=O)([O-])[O-])[C@@H](O)C(=O)NCCC(=O)NCCS
- H(+) [hydron]: CHEBI:15378; formula H, charge 1; SMILES [H+]
Reaction SMILES (left to right): [NH3+][C@@H](CC1=CC=CC=C1)C(=O)[O-].CC(=O)SCCNC(=O)CCNC(=O)[C@H](O)C(C)(C)COP(=O)([O-])OP(=O)([O-])OC[C@H]1O[C@@H](N2C=NC3=C2N=CN=C3N)[C@H](O)[C@@H]1OP(=O)([O-])[O-]>>CC(=O)N[C@@H](CC1=CC=CC=C1)C(=O)[O-].CC(C)(COP(=O)([O-])OP(=O)([O-])OC[C@H]1O[C@@H](N2C=NC3=C2N=CN=C3N)[C@H](O)[C@@H]1OP(=O)([O-])[O-])[C@@H](O)C(=O)NCCC(=O)NCCS.[H+]
Status: approved, chemically balanced.
Specific form of: an L-alpha-amino acid + acetyl-CoA = an N-acetyl-L-alpha-amino acid + CoA + H(+) (RHEA:83863)

Enzymes curated in Swiss-Prot (1 proteins, 1 organisms):
- Escherichia coli (strain K12): aaaT (P46854; experimental; PMID:27941785)

Literature: PMID:27941785

Enzyme classification: EC 2.3.1.53, phenylalanine N-acetyltransferase
Gene Ontology function: GO:0050176 L-phenylalanine N-acetyltransferase activity
Cross-references: MetaCyc PHENYLALANINE-N-ACETYLTRANSFERASE-RXN; KEGG R00693
Rhea entry RHEA:17801.
